MNXR203008: reaction in the MetaNetX namespace

Reaction: 2 Fe(II)-[cytochrome c] + a carboxylate = 2 Fe(III)-[cytochrome c] + an aldehyde + H2O
Not balanced or not checked.

The same reaction in each source database:
- Rhea 79339: an aldehyde + 2 Fe(III)-[cytochrome c] + H2O = a carboxylate + 2 Fe(II)-[cytochrome c] + 3 H(+)
